Caption: Schematic energy band structure of Fe2O3/P2Mo18 composites and photocatalytic reaction mechanism and charge transfer pathway for MB degradation and Cr (VI) reduction on Fe2O3/P2Mo18 heterojunction.
Paper: Controllable Synthesis, Photocatalytic Property, and Mechanism of a Novel POM-Based Direct Z-Scheme Nano-Heterojunction α-Fe2O3/P2Mo18. Yanlin Zhang, et al. Molecules. 2023 Sep;28(18):6671. PMC10536182, F11
Pathway figure: Controllable Synthesis, Photocatalytic Property, and Mechanism of a Novel POM-Based Direct Z-Scheme Nano-Heterojunction Alpha-Fe2O3/P2Mo18
